7,8-dihydroneopterin triphosphate biosynthesis in Xanthomonas citri pv. citri (strain 306)

Class: Cofactor biosynthesis

Sub-pathway: 7,8-dihydroneopterin triphosphate from GTP
Step 1 of 1: GTP cyclohydrolase 1, gene folE (XAC4302), UniProt Q8PEP3, EC 3.5.4.16
  GTP + H2O = 7,8-dihydroneopterin 3'-triphosphate + formate + H(+) [RHEA:17473]
  Evidence for the pathway: by sequence model
Step 1 of 1: GTP cyclohydrolase FolE2, gene folE2 (XAC1781), UniProt Q8PLL4, EC 3.5.4.16
  GTP + H2O = 7,8-dihydroneopterin 3'-triphosphate + formate + H(+) [RHEA:17473]
  Evidence for the pathway: by sequence model
